Reaction: water (CHEBI:15377) + Pro-Tyr (CHEBI:74799) => proline (CHEBI:26271) + L-tyrosine (CHEBI:17895)

Mechanism proposal 1 (rating 3 of 3): Glu498 and the Zinc ion act together to activate water by deprotonation so that it can act as a nucleophile and attack the peptide bond. This will form a tetrahedral intermediate, which is stabilised by the oxyanion hole, made up of the Zinc ion and the OH group of Tyr613. Subsequent protonation of the leaving group by Glu498 results in the collapse of the intermediate and the formation of products.
Step 1. 
References: (PMID:11248043); doi:10.1016/S0014-5793(03)00310-7; doi:10.1016/S0014-5793(03)00548-9; (PMID:29183787)

Catalytic residues:
- His497 (His474 in PDB 1i1i chain P, CATH 3.40.390.10): 
- His501 (His478 in PDB 1i1i chain P, CATH 3.40.390.10): 
- Glu498 (Glu475 in PDB 1i1i chain P, CATH 3.40.390.10): 
- Tyr636 (Tyr613 in PDB 1i1i chain P, CATH 1.10.1370.10): electrostatic stabiliser
- Glu526 (Glu503 in PDB 1i1i chain P, CATH 3.40.390.10): proton shuttle (general acid/base)

The enzyme is neurolysin (EC 3.4.24.16), M-CSA entry 638. Reference protein: Nln (P42676) of Rattus norvegicus (Rat).
Neurolysin is a zinc metalloprotease which plays a key role in processing ogliopeptides in the nervous system thus degrading peptide hormones and terminating signals. Rat neurolysin shows the classic sequence motif shared by all zinc binding proteases: His-Glu-X-X-His. It also shows structural homology to thermolysin, a well studied member of the class, but little structural identity towards neprilysin despite a similar physiological role.
